XMP biosynthesis via salvage pathway in Erwinia tasmaniensis (strain DSM 17950 / CFBP 7177 / CIP 109463 / NCPPB 4357 / Et1/99)

Class: Purine metabolism

Sub-pathway: XMP from xanthine
Step 1 of 1: Xanthine-guanine phosphoribosyltransferase, gene gpt (ETA_25980), UniProt B2VHN3, EC 2.4.2.-, 2.4.2.22
  guanine + 5-phospho-alpha-D-ribose 1-diphosphate => GMP + diphosphate [RHEA:25424]
  xanthine + 5-phospho-alpha-D-ribose 1-diphosphate => XMP + diphosphate [RHEA:10800]
  hypoxanthine + 5-phospho-alpha-D-ribose 1-diphosphate => IMP + diphosphate [RHEA:17973]
  Cofactors: Mg(2+)
  Location: Cell inner membrane; Peripheral membrane protein
  Evidence for the pathway: by sequence model
